HutC regulon
Gluconobacter oxydans 621H, RegPrecise 3

Biological process: Histidine utilization
Effector: cis-Urocanic acid
Regulator family: GntR/Others
Regulator locus tag: GOX1162
Regulog: HutC - Rhodospirillales
Regulator type: Transcription factor
Regulation mode: repressor
Size: 8 genes in 4 operons
Method: comparative genomics reconstruction; positions are relative to the first gene's start codon

Regulated operons:
- hutI. Site: GACTTGTATATACCACCA at -50 (score 5.3). Genes: hutI (GOX1163): Imidazolonepropionase (EC 3.5.2.7).
- hutU-hutH. Site: TATTGGTATATACAAGTT at -35 (score 5.4). Genes: hutU (GOX1166): Urocanate hydratase (EC 4.2.1.49); hutH (GOX1167): Histidine ammonia-lyase (EC 4.3.1.3).
- hisC-COG277 (GlcD)-hutD. Site: TGGTTGTATTTACAAGTT at -20 (score 5.5). Genes: hisC (GOX1171): Histidinol-phosphate aminotransferase; COG277 (GlcD) (GOX1170): FAD linked oxidase domain protein; hutD (GOX1169): Conserved hypothetical protein related to histidine degradation.
- hutF-hutG. Site: TGGTGGTATATACAAGTC at -96 (score 5.4). Genes: hutF (GOX1164): Formiminoglutamic iminohydrolase (EC 3.5.3.13); hutG (GOX1165): N-formylglutamate deformylase (EC 3.5.1.68).
